Organism: Mus musculus
Source: miRTarBase
Content: experimentally tested microRNA to target interactions; genes are those of the organism named

Repressed targets with strong evidence (1):
- Il10 (interleukin 10): Luciferase reporter assay, Western blotting, qRT-PCR; PMID 31755174

microRNA: mmu-miR-7025-5p
